How Gamma-Pcdh constant domain phosphorylation by PKC affects dendrite arborization
Protein Kinase C Phosphorylation of a γ-Protocadherin C-terminal Lipid Binding Domain Regulates Focal Adhesion Kinase Inhibition and Dendrite Arborization. Austin B. Keeler, et al. J Biol Chem. 2015 Aug 21;290(34):20674-20686. PMC4543629, F9

Model of how γ-Pcdh constant domain phosphorylation by PKC affects dendrite arborization. γ-Pcdhs exist in cis multimers at the neuronal membrane (). The γ-Pcdh constant C terminus binds to and inhibits FAK (), which leads to reduced PKC activity () (left side, see the heat map legend). This allows the PKC target MARCKS to remain hypophosphorylated and to promote dendrite arborization via interaction with actin filaments and the membrane (). When γ-Pcdh phosphorylation at Ser-922 (A3 isoform; equivalent residue numbers in other isoforms) by PKC (circled P) is increased (right side), their ability to inhibit FAK is reduced, which leads to higher PKC activity, hyperphosphorylated MARCKS, and reduced dendrite arborization (such as that seen in Pcdhg mutant neurons; Ref. , right side, see heat map legend). PKC phosphorylation of γ-Pcdhs may be mediated by distinct PKC isozymes or subcellular pools rather than simply as a direct negative feedback loop. This may be important for keeping the signaling pathway balanced and allowing for transient, developmentally related increases and decreases in dendrite arborization.

Possible Homo sapiens genes, matched automatically to the figure's text: PRKCE, PRKD3, PTK2, PRKCZ, PRKCI, PRKCD, PRKCB, MARCKS, PRKCQ, PRKCH, PRKCA, PRKCG
